SynGO synapse annotation of Psen1
Organism: Rattus norvegicus
Type: Gene Ontology causal activity model
Rationale: Presenilin 1 is the catalytic subunit of gamma secretase a heteroligomeric enzyme made up of at leat 4 membrane subunits:Presenilin 1(or Presenilin 2) associated with nicastrin, Pen-2 and Aph-1. The paper uses density centrifugation (Fig 1) and subcellular fractionation (Fig 2 and Fig 4) to show the subunits distribute with each other evidencing a functional gamma secretase. This synaptic localised gamma secretase distribute to pre, post and synaptic vesicle membranes as evidenced by well characterized synaptic markers. This is consistent with localization but no selective enrichment in the synaptic sub-compartment. 27/10/2017 Pim - The data on Golgi and Rab5-positive endosome localization is not included since no synaptic context is shown for these compartments in this figure. - Although the biochemical fractionation does not go beyond 'synaptic membrane', the authors claim in Fig.6 that "The neurons showed extensive co-localization of γ-secretase and the pre-synaptic marker synapsin (Figure 6D), whereas the co-localization with the post-synaptic marker PSD-95 was rare (Figure 6E)." Together with the expert-disputed localization to SVs we chose the more specific term 'presynaptic plasma membrane'. - Based on the known transmembrane topology of the protein, the "integral component of ... membrane" term was chosen.. Experimental description: Materials and methods: Male Sprague Dawley rats were sacrificed....
Gene products: Psen1

Annotated activities:
1. activity of Psen1 [PMID 20126630]
   occurs in: presynaptic membrane (part of brain) [PMID 20126630]